# (Gal)2 (GlcNAc)4 (Man)3 (Neu5Ac)2
KEGG glycan G00713

[Properties]
Mass: 2224
Composition: (Gal)2 (GlcNAc)4 (Man)3 (Neu5Ac)2
